Organism: Pseudomonas aeruginosa PAO1
General function: protein flavinylation

## Gene Ontology
Process: protein flavinylation

Protein: conserved hypothetical protein (PA2993); also called yojL